(4E,6E,9S,10E)-12-guanidino-9-hydroxy-10-methyl-3-oxododeca-4,6,10-trienoyl-[CyrF PKS] (cpd48697) in ModelSEED biochemistry

formula C28H46N6O11PR2S, charge 1; SMILES *[NH2+][C@@H](COP(=O)([O-])OCC(C)(C)[C@@H](O)C(=O)NCCC(=O)NCCSC(=O)CC(=O)/C=C/C=C/C[C@H](O)/C(C)=C/C[NH+]=C(N)N)C(*)=O

MetaCyc Cylidrospermopsin-Intermediate-ACP

Formed in:
- 3 NADPH + 7 H+ + 4 Malonyl-CoA + (2E)-4-guanidino-2-methyl-but-2-enoyl-[CyrB PKS] <=> 2 H2O + 3 NADP + 4 CoA + 4 CO2 + (4E,6E,9S,10E)-12-guanidino-9-hydroxy-10-methyl-3-oxododeca-4,6,10-trienoyl-[CyrF PKS] (rxn57718)
Consumed in:
- L-Arginine + (4E,6E,9S,10E)-12-guanidino-9-hydroxy-10-methyl-3-oxododeca-4,6,10-trienoyl-[CyrF PKS] <=> Ornithine + Polyketide-ACP-Proteins + desulfo-7-deoxycylindrospermopsin (rxn57767)